Organism: Homo sapiens
Source: CORUM
Cell line: HeLa cells
Purification: anti bait coimmunoprecipitation
Reference: PMID 7903056

Subunits (4):
- CDKN1A (cyclin dependent kinase inhibitor 1A): Cyclin-dependent kinase inhibitor 1
- CDK2 (cyclin dependent kinase 2): Cyclin-dependent kinase 2
- CCND1 (cyclin D1): G1/S-specific cyclin-D1
- PCNA (proliferating cell nuclear antigen): Proliferating cell nuclear antigen

Complex: Cell cycle kinase complex CDK2
Functions: mitotic cell cycle
